Neuronal pentraxin receptor (gene NPTXR, UniProt O95502, HMDBP07852, locus 22q13.1)

Organism: Homo sapiens
Location: Membrane; Single-pass type II membrane protein (Potential)
General function: Involved in metal ion binding
Domains: Pentaxin (PF00354)

Associated metabolites
Calcium

References
PMID 10591208